EC 1.13.11.6: 3-hydroxyanthranilate 3,4-dioxygenase (BRENDA) (part 2 of 2)
Reaction: 3-Hydroxyanthranilate + O2 = 2-amino-3-carboxymuconate semialdehyde

Protein in Oncorhynchus mykiss: rainbow trout [Serrano 1991]
Substrates and products in Oncorhynchus mykiss: 3-hydroxyanthranilate + O2 -> 2-amino-3-carboxymuconate semialdehyde [Serrano 1991]
Source tissue in Oncorhynchus mykiss: liver [Serrano 1991]
pH optimum in Oncorhynchus mykiss: 6 (determination on heat-reactivated extracts after inactivation) [Serrano 1991]
pH range in Oncorhynchus mykiss: 5-7.5 (determination on heat-reactivated extracts after inactivation) [Serrano 1991]
Temperature range in Oncorhynchus mykiss: 50 °C (enzyme activity increased almost linearly with temperature, beyond a sharp drop) [Serrano 1991]
pH stability in Oncorhynchus mykiss: 6.5 (most stable, above extremly unstable) [Serrano 1991]
Stability in Oncorhynchus mykiss: stability of enzyme in crude extract [Serrano 1991]; thawing and refreezing: crude enzyme extract at 20°C, relatively stable in presence of Fe2+, about 30% loss of activity after 2 thawings [Serrano 1991]
Storage in Oncorhynchus mykiss: 0°C, 66.7 mM Tris-HCl buffer, pH 8.0, 90 min, approximately 25% loss of activity [Serrano 1991]; 25°C, 66.7 mM Tris-HCl buffer, pH 8.0, 90 min, approximately 70% loss of activity [Serrano 1991]

Protein in Mus musculus: studied in [Chiarugi 1999]
Substrates and products in Mus musculus: 3-hydroxyanthranilate + O2 -> 2-amino-3-carboxymuconate semialdehyde (product: reacts spontaneously to quinolinic acid) [Chiarugi 1999]
Inhibitors (-) in Mus musculus: o-methoxybenzoylalanine (in whole-liver homogenates, but in purified enzyme preparations only in the presence of mitochondria) [Chiarugi 1999]
Specific activity in Mus musculus: 6.8 µmol/min/mg [Chiarugi 1999]
Localisation in Mus musculus: cytosol [Chiarugi 1999]
Subunits in Mus musculus: monomer (1 * 33000) [Chiarugi 1999]
Molecular weight in Mus musculus: 33000 Da [Chiarugi 1999]
Purification in Mus musculus: liver [Chiarugi 1999]

Protein in Pseudomonas oleovorans: studied in [Chakraborty 2013]
Reaction and mechanism in Pseudomonas oleovorans: 3-hydroxyanthranilate + O2 = 2-amino-3-carboxymuconate semialdehyde (reaction mechanism, overview) [Chakraborty 2013]
Natural substrates and products in Pseudomonas oleovorans: 3-hydroxyanthranilate + O2 -> 2-amino-3-carboxymuconate semialdehyde [Chakraborty 2013]
Metals and ions in Pseudomonas oleovorans: Fe2+ (required, the active site of HAD contains an iron(II) center that is coordinated by the 2-His-1-Glu facial triad) [Chakraborty 2013]
Function in Pseudomonas oleovorans: evolution (HAD belongs to the class of nonheme iron(II) enzymes and shares functional similarity with extradiol-cleaving catechol dioxygenases) [Chakraborty 2013]; oxidative CC bond cleavage of 2-amino-4-tert-butylphenolate on complex nonheme iron(II) complex, [(6-Me3-TPA)FeII(4-tBu-HAP)](ClO4) is mimicking the enzyme function. The iron(II)-aminophenolate complex reacts with molecular oxygen in acetonitrile under ambient conditions, overview [Chakraborty 2013]; physiological function (the enzyme catalyzes the degradation of 3-hydroxyanthranilate to quinolinate in the presence of dioxygen) [Chakraborty 2013]
Names used in Pseudomonas oleovorans: HAD [Chakraborty 2013]

Protein in Cupriavidus metallidurans ATCC 43123: nbaC (Q1LCS4) [Yang 2018, Wang 2020]
Natural substrates and products in Cupriavidus metallidurans ATCC 43123: 3-hydroxyanthranilate + O2 -> 2-amino-3-carboxymuconate semialdehyde [Yang 2018]
Substrates and products in Cupriavidus metallidurans ATCC 43123: 3-hydroxyanthranilate + O2 -> 2-amino-3-carboxymuconate semialdehyde (the enzyme employs loop dynamics to accommodate two substrates with disparate polarities) [Yang 2018]; 3-hydroxyanthranilate + O2 -> 2-amino-3-carboxymuconate semialdehyde [Wang 2020]

Protein in Escherichia coli: studied in [Kucharczyk 1998]
Substrates and products in Escherichia coli: 3-hydroxyanthranilate + O2 -> 2-amino-3-carboxymuconate semialdehyde (product: reacts spontaneously to quinolinic acid) [Kucharczyk 1998]
Specific activity in Escherichia coli: comparison of values of wild-type and deleted complemented strains [Kucharczyk 1998]

Protein in Pseudomonas fluorescens KU-7: nbaC (Q83V26) [Muraki 2003]
Natural substrates and products in Pseudomonas fluorescens KU-7: 3-hydroxyanthranilate + O2 -> 2-amino-3-carboxymuconate semialdehyde [Muraki 2003]
Substrates and products in Pseudomonas fluorescens KU-7: no detectable activity with 3-amino-4-hydroxybenzoic acid, 4-aminoresorcinol, 2-amino-m-cresol, 4-amino-3-hydroxybenzoic acid, 3-aminosalicylic acid, 6-amino-m-cresol, 3-methylcatechol, 4-methylcatechol, 1,2,4-trihydroxybenzene, 2,3-dihydroxybenzoic acid, 4-amino-m-cresol, 5-aminosalicylic acid, gentisic acid, homogentisic acid, 2-amino-4-chlorophenol, 2-amino-p-cresol, catechol, 1,2,3-trihydroxybenzene, protocatechuic acid, hydroquinone as substrates [Muraki 2003]

Protein in Cavia porcellus: Hartley [Yates Jennifer  2006]
Inhibitors (-) in Cavia porcellus: 4-Chloro-3-hydroxyanthranilate (it is possible that inhibition of 3-HAD may improve neurologic status through an increased production of kynurenic acid, a non-specific inhibitor of excitatory amino acid receptors and an inhibitor of quinolinic acid neurotoxicity) [Yates Jennifer  2006]
Names used in Cavia porcellus: 3-HAD [Yates Jennifer  2006]

Protein in Rattus norvegicus Wistar: Wistar strain [Maharaj 2006]
Substrates and products in Rattus norvegicus Wistar: 3-hydroxyanthranilate + O2 -> 2-amino-3-carboxymuconate semialdehyde [Maharaj 2006]

Protein in Cavia porcellus Hartley: Hartley [Yates Jennifer  2006]

References:
[Serrano 1991] Serrano, A.E.; Nagayama, F. Liver 3-hydroxyanthranilic acid oxygenase activity in rainbow trout (Oncorhynchus mykiss) (1991), Comp. Biochem. Physiol. B, 99, 275-280.
[Chiarugi 1999] Chiarugi, A.; Moroni, F. Effects of mitochondria and o-methoxybenzoylalanine on 3-hydroxyanthranilic acid dioxygenase activity and quinolinic acid synthesis (1999), J. Neurochem., 72, 1125-1132.
[Kucharczyk 1998] Kucharczyk, R.; Zagulski, M.; Rytka, J.; Herbert, C.J. The yeast gene YJR025c encodes a 3-hydroxyanthranilic acid dioxygenase and is involved in nicotinic acid biosynthesis (1998), FEBS Lett., 424, 127-130.
[Muraki 2003] Muraki, T.; Taki, M.; Hasegawa, Y.; Iwaki, H.; Lau, P.C. Prokaryotic homologs of the eukaryotic 3-hydroxyanthranilate 3,4-dioxygenase and 2-amino-3-carboxymuconate-6-semialdehyde decarboxylase in the 2-nitrobenzoate degradation pathway of Pseudomonas fluorescens strain KU-7 (2003), Appl. Environ. Microbiol., 69, 1564-1572.
[Yates Jennifer  2006] Yates Jennifer , Y.J.; Heyes Melvyn , H.M.; Blight Andrew , B.A. 4-chloro-3-hydroxyanthranilate reduces local quinolinic acid synthesis, improves functional recovery, and preserves white matter after spinal cord injury (2006), J. Neurotrauma, 23, 866-881.
[Maharaj 2006] Maharaj, H.; Maharaj, D.S.; Daya, S. Acetylsalicylic acid and acetaminophen protect against oxidative neurotoxicity (2006), Metab. Brain Dis., 21, 189-199.
[Chakraborty 2013] Chakraborty, B.; Paine, T. Aromatic ring cleavage of 2-amino-4-tert-butylphenol by a nonheme iron(II) complex: functional model of 2-aminophenol dioxygenases (2013), Angew. Chem. Int. Ed. Engl., 52, 920-924.
[Yang 2018] Yang, Y.; Liu, F.; Liu, A. Adapting to oxygen 3-hydroxyanthrinilate 3,4-dioxygenase employs loop dynamics to accommodate two substrates with disparate polarities (2018), J. Biol. Chem., 293, 10415-10424 .
[Wang 2020] Wang, Y.; Liu, K.F.; Yang, Y.; Davis, I.; Liu, A. Observing 3-hydroxyanthranilate-3,4-dioxygenase in action through a crystalline lens (2020), Proc. Natl. Acad. Sci. USA, 117, 19720-19730.